MNXR106143: Resistance-Nodulation-Cell Division (RND)

Reaction: hydrogencarbonate [side 1] + 2,4-dinitrophenyl-S-glutathione [side 1] + leukotriene B4 [side 2] = hydrogencarbonate [side 2] + 2,4-dinitrophenyl-S-glutathione [side 2] + leukotriene B4 [side 1]
Mass and charge balanced. Transport between compartments.
Compounds:
- hydrogencarbonate (MNXM1094693; chebi:17544), CHO3, charge -1, SMILES [H]OC(=O)[O-]
- 2,4-dinitrophenyl-S-glutathione (MNXM1101886; chebi:133977), C16H18N5O10S, charge -1, SMILES [NH3+][C@@H](CCC(=O)N[C@@H](CSC1=C([N+](=O)[O-])C=C([N+](=O)[O-])C=C1)C(=O)NCC(=O)[O-])C(=O)[O-]
- leukotriene B4 (MNXM1368516; chebi:57461), C20H31O4, charge -1, SMILES CCCCC/C=C\C[C@@H](O)/C=C/C=C/C=C\[C@@H](O)CCCC(=O)[O-]
EC numbers: 2.A.60.1.5

The same reaction in each source database:
- BiGG r2246 (Resistance-Nodulation-Cell Division (RND)): Bicarbonate [extracellular] + Leukotriene B4(1-) [cytosol] + S-glutathionyl-2-4-dinitrobenzene [extracellular] = Bicarbonate [cytosol] + Leukotriene B4(1-) [extracellular] + S-glutathionyl-2-4-dinitrobenzene [cytosol]
- VMH r2246: Bicarbonate [cytosol] + leukotriene B4(1-) [extracellular] + 1-(S-Glutathionyl)-2,4-Dinitrobenzene [cytosol] => Bicarbonate [extracellular] + leukotriene B4(1-) [cytosol] + 1-(S-Glutathionyl)-2,4-Dinitrobenzene [extracellular]
